Curated lipid reactions of one Rattus norvegicus enzyme (SwissLipids):

1. O2 + tetracosanoyl-CoA => H2O2 + (2E)-tetracosenoyl-CoA (RHEA:40320)
2. O2 + hexadecanedioyl-CoA => (2E)-hexadecenedioyl-CoA + H2O2 (RHEA:40276)
3. hexadecanoyl-CoA + O2 => H2O2 + (2E)-hexadecenoyl-CoA (RHEA:40168)
4. glutaryl-CoA + O2 => H2O2 + (E)-glutaconyl-CoA (RHEA:40316)
5. hexanoyl-CoA + O2 => H2O2 + (2E)-hexenoyl-CoA (RHEA:40312)
6. octadecanoyl-CoA + O2 => (2E)-octadecenoyl-CoA + H2O2 (RHEA:38972)

The entry described above is Acox1 (Peroxisomal acyl-coenzyme A oxidase 1, P07872), Rattus norvegicus.